EC 2.7.11.22: cyclin-dependent kinase (BRENDA) (part 5 of 23)

Substrates and products:
- CDK11p110 interacts with Hsp90, and the serine/threonine kinase CK2, the C-terminal domain of the largest subunit of RNA polymerase II is no substrate of CDK11p110, but of CK2; Homo sapiens [Sachs 2003]
- CDK11p58 interacts with the histone acetyltransferase HBO1 in vitro and in vivo; Homo sapiens [Zong 2005]
- CDKB ia a B1-type CDK with A-type features; Ostreococcus tauri [Corellou 2005]
- Cdk activity is required to fire origins of DNA replication and to prevent 'licensing' (establishing the competence) of additional origins after replication initiation; Saccharomyces cerevisiae [Enders 2006]
- Cdk5 associates with amphiphysin and dynamin; Homo sapiens [Kesavapany 2004]
- autophosphorylation activity; Homo sapiens [Shu 2007]
- autophosphorylation of Pfmrk, can not phosphorylate PfPK5; Plasmodium falciparum [Chen 2006]
- cdk5 catalyzes tau phosphorylation in brain, but cyclin-dependent phosphorylation of other proteins, EC 2.7.11.22, in different tissues; Mus musculus, Homo sapiens [Lambourne 2005]
- determination and analysis of CDK2 consensus sequence X-S/T(P)-P-X-K/R, modeling of substrate binding, structure analysis; Homo sapiens [Bartova 2005]
- determination of cyclin specificity of Cdk1 with different enzyme substrates using mutant Cdk1-as1 with an enlarged ATP binding site, overview; Saccharomyces cerevisiae [Loog 2005]
- enzyme cdk2, cdk4, and especially cdk6 interact with the KSHV viral K-cyclin, a homologue of cellular cyclin D, in BC3 cells, K-cyclin also interacts with p21Cip1 and p27Kip1 in the cells, chimeric K-cyclin/cdk6 kinase is constitutively active, chimeric K-cyclin-cyclin D2 can act as a CDK; Homo sapiens [Van Dross 2005]
- identification 35 substrates from screening for cyclin B/CDK1, and investigation of the differential specificity of cyclin B/CDK1 versus cyclin A/CDK1 and cyclin A/CDK2. About half the substrates are equally well phosphorylated regardless of the cyclin or the CDK, computational analysis, overview; Xenopus laevis [Errico 2010]
- kinase properties of Cdk5 are similar to those of Cdk1-cyclin B. Tau and Dab1 are phosphorylated by Cdk5-p39 and Cdk5-p35 at the same sites; Homo sapiens [Hisanaga 2010]
- no detectable kinase activity towards CDKs, the Pol II carboxyl-terminal domain (CTD), histone H1 or myelin basic protein; Mus musculus [Wohlbold 2006]
- once-per-cell-cycle replication is enforced by cyclin-Cdk-dependent phosphorylation of the prereplicative complex components Mcm2-7, Cdc6, and Orc1-6; Saccharomyces cerevisiae [Ikui 2007]
- phosphorylation of T161 in plant CDKA is required for activation of its associated kinase; Nicotiana tabacum [Harashima 2007]
- poor activity on free amino acids, consensus sequence of cdk2 is S/TP-XR/K; eukaryota [Adams 2001]
- the enzyme depends on basic residues for substrate recognition, autoregulation by a pseudosubstrate mechanism, overview; Mammalia [Kemp 1994]
- the enzyme interacts specifically with Cdc kinase subunit 1; Phaeodactylum tricornutum [Huysman 2015]
- the enzyme interacts with kinesin-like proteins KCA1 and KCA2, which possess N-terminal ATP and microtubule binding sites, as well as potential C-terminal CDK phosphorylation sites at positions 698, 849, and 853 in KCA1, and at positions 827 and 831 in KCA2, overview; Arabidopsis thaliana [Vanstraelen 2004]
- the enzyme requires no phosphorylation for kinase activity; Saccharomyces cerevisiae [Zheng 2013]
- ATP + [elongation factor 2] the enzyme phosphorylates Ser595. Ser595 phosphorylation varies during the cell cycle and is required for efficient Thr56 phosphorylation (by elongation factor 2 kinase) in vivo; products: ADP + [elongation factor 2]phosphate; Homo sapiens [Hizli 2013]
- ATP + [elongation factor 2] the enzyme phosphorylates Ser595; products: ADP + [elongation factor 2]phosphate; Homo sapiens [Hizli 2013]
- ATP + [tau protein] -> ADP + [O-phospho-tau protein] (substrate of CDK5 in the central nervous system, see also EC 2.7.11.26, phosphorylation at the PHF-1 epitope, not the Tau-1 epitope, of tau protein by CDK5-p25); Mus musculus [Shelton 2004]
- ATP + [tau protein] -> ADP + O-phospho-[tau-protein] (Cdk5-p25 or Cdk5-p35, see also EC 2.7.11.26); Mus musculus [Hisanaga 2003]
- ATP + [tau protein] -> ADP + O-phospho-[tau-protein] (Cdk5-p25 or Cdk5-p35, see also EC 2.7.11.26, phosphorylation at Ser202 and Thr205); Rattus norvegicus [Hisanaga 2003]
- ATP + [tau-protein] -> ADP + O-phospho -[tau-protein] (preferred substrate of cdk5 associated with p39, recombinant bacterially expressed human tau protein as substrate, phosphorylation at Ser202 and Thr205, reaction of EC 2.7.11.26); Mus musculus [Takahashi 2003]
- ATP + [tau-protein] -> ADP + O-phospho-[tau-protein]; Mus musculus [Lambourne 2005]
- ATP + [tau-protein] -> ADP + O-phospho-[tau-protein] (cdk5 associated with p25, recombinant bacterially expressed human tau protein as substrate, phosphorylation of the AT8 and AT180 epitopes, and at T231 of the Alzheimer's mitotic epitope TG-3); Homo sapiens [Hamdane 2003]
- ATP + [tau-protein] -> ADP + O-phospho-[tau-protein] (phosphorylation at T231, no activity with tau mutant T231A); Rattus norvegicus [Darios 2005]
- ATP + [tau-protein] -> ADP + O-phospho-[tau-protein] (phosphorylation of the PHF-1 epitope at Ser396 and Ser404 by CDK5); Mus musculus [Shelton 2004]
- ATP + a protein -> ADP + a phosphoprotein (cdk2-cyclin A phosphorylates e.g. protein substrate p107 and peptide substrate PKTPKKAKKL, requiring a small hydrophobic patch RXL, known as a recruitment peptide); eukaryota [Adams 2001]
- ATP + acidic alpha-syntrophin protein -> ADP + acidic alpha-syntrophin phosphoprotein (substrate of cyclinA/CDK2, not of cyclin E/CDK2); Xenopus laevis [Errico 2010]
- ATP + ADAQHATPPKKKRKVEDPKDF -> ADP + ADAQHAT(P)PPKKKRKVEDPKDF (a histone peptide substrate); Saccharomyces cerevisiae [Loog 2005]
- ATP + ADP-ribosylation factor GTPase activating protein 3 protein -> ADP + ADP-ribosylation factor GTPase activating protein 3 phosphoprotein (substrate of cyclin B/CDK1 and cyclinA/CDK2); Xenopus laevis [Errico 2010]
- ATP + AE binding protein 2 protein -> ADP + AE binding protein 2 phosphoprotein (substrate of cyclinA/CDK2 and cyclin E/CDK2); Xenopus laevis [Errico 2010]
- ATP + amphiphysin I -> ADP + phosphorylated amphiphysin; Mus musculus [Sen 2008]
- ATP + APEX nuclease protein -> ADP + APEX nuclease phosphoprotein (substrate of cyclinA/CDK2 and cyclin E/CDK2); Xenopus laevis [Errico 2010]
- ATP + ARAF serine/threonine protein kinase protein -> ADP + ARAF serine/threonine protein kinase phosphoprotein (substrate of cyclinA/CDK2 and cyclin E/CDK2); Xenopus laevis [Errico 2010]
- ATP + ATRIP protein -> ADP + ATRIP phosphoprotein (substrate of cyclinA/CDK2 and cyclin E/CDK2); Xenopus laevis [Errico 2010]
- ATP + axonal cytoskeleton protein -> ADP + phosphorylated axonal cytoskeleton protein; Homo sapiens [Kesavapany 2004]
- ATP + B-cell lymphoma protein 2 -> ADP + phosphorylated B-cell lymphoma protein 2 (B-cell lymphoma protein 2 is phosphorylated at Ser70, Cdk5-mediated B-cell lymphoma protein 2 phosphorylation is pivotal for the antiapoptotic effect of Bcl-2 and contributes to the maintenance of neuronal survival by Cdk5); Mus musculus [Cheung 2008]
- ATP + biotin-TVSEESNVLCLSKSPNKHNRLYMKARPFF -> ADP + biotin-TVSEESNVLCLSKpSPNKHNRLYMKARPFF phosphorylated on Ser595; Homo sapiens [Hizli 2013]
- ATP + bloom syndrome helicase -> ADP + phosphorylated bloom syndrome helicase (phosphorylation at Ser-714 and Thr-766, both the N- and C-terminal domains are phosphorylated by Cdc2); Homo sapiens [Bayart 2006]
- ATP + Bni4 -> ADP + phosphorylated Bni4; Saccharomyces cerevisiae [Huang 2007]
- ATP + Boi1 -> ADP + phosphorylated Boi1; Saccharomyces cerevisiae [Huang 2007]
- ATP + Boi2 -> ADP + phosphorylated Boi2; Saccharomyces cerevisiae [Huang 2007]
- ATP + BRCA2 -> ADP + phosphorylated BRCA2 (phosphorylates at Ser3291, an event that disrupts association with RAD51); Homo sapiens [Enders 2006]
- ATP + c-Jun N-terminal kinase 3 -> ADP + phosphorylated c-Jun N-terminal kinase 3 (i.e. JNK3, phosphorylation at Thr131); Mus musculus, Homo sapiens, Rattus norvegicus, Sus scrofa, Canis lupus familiaris, Doryteuthis pealeii [Kesavapany 2004]
- ATP + C-terminal domain of RNA polymerase II -> ADP + phosphorylated C-terminal domain of RNA polymerase II; Homo sapiens, Plasmodium falciparum [Woodard 2003]
- ATP + C-terminal domain of RNA polymerase II -> ADP + phosphorylated C-terminal domain of RNA polymerase II (Cdk7 phosphorylates Ser-5 in the heptad repeats of the C-terminal domain of RNA polymerase II, Cdk9 phosphorylates Ser-2 in the C-terminal domain of RNA RNA polymerase II); Homo sapiens [Chen 2009]
- ATP + CAK -> ADP + phosphorylated CAK (substrate of cyclin-dependent kinase cdk7); eukaryota [Hunter 1995]
- ATP + CALD1 protein -> ADP + CALD1 phosphoprotein (reccombinant human GST-tagged substrate, with CDK6); Homo sapiens [Cuomo 2011]
- ATP + cAMP responsive element binding protein 3-like 2 protein -> ADP + cAMP responsive element binding protein 3-like 2 phosphoprotein (substrate of cyclinA/CDK2, not of cyclin E/CDK2); Xenopus laevis [Errico 2010]
- ATP + casein -> ADP + phosphorylated casein; Plasmodium falciparum [Ross-Macdonald 1994]
- ATP + CCAAT/enhancer binding protein gamma protein -> ADP + CCAAT/enhancer binding protein gamma phosphoprotein (substrate of cyclin B/CDK1 and cyclinA/CDK2); Xenopus laevis [Errico 2010]
- ATP + cdc2 -> ADP + phosphorylated cdc2 (phosphorylation of Thr161); Xenopus laevis [Fesquet 1993]
- ATP + cdc2 PK -> ADP + phosphorylated cdc2 PK (substrate of cyclin-dependent kinase activating kinase CAK); eukaryota [Hunter 1995]
- ATP + cdc2-like protein -> ADP + phosphorylated cdc2-like protein from Caenorhabditis in chimeric complexes including both mitotic and G1/S cyclins (from Caenorhabditis in chimeric complexes including both mitotic and G1/S cyclins); Xenopus laevis [Fesquet 1993]
- ATP + Cdc20 -> ADP + phosphorylated Cdc20 (in vitro substrate of Cdk1 and Cdk2); Homo sapiens, Xenopus laevis [D'Angiolella 2003]
- ATP + Cdc6 -> ADP + phosphorylated Cdc6; Homo sapiens, Saccharomyces cerevisiae [Enders 2006, Ikui 2007]
- ATP + cdk2 -> ADP + phosphorylated cdk2; Xenopus laevis [Fesquet 1993]
- ATP + Clb6 -> ADP + phosphorylated Clb6; Saccharomyces cerevisiae [Huang 2007]
- ATP + Cln3 protein -> ADP + Cln3 phosphoprotein (recombinant His-tagged Cln3 protein is phosphorylated by Pho85/Pho80 complexes at S449 and T520. Cdc28 phosphorylates Cln3 to a greater extent than Pho85, probably because it phosphorylates Cln3 at more sites in the PEST region than Pho85); Saccharomyces cerevisiae, Saccharomyces cerevisiae BY4741 [Menoyo 2013]
- ATP + coiled-coil domain protein 52 protein -> ADP + coiled-coil domain protein 52 phosphoprotein (substrate of cyclin E/CDK2, not of cyclinA/CDK2); Xenopus laevis [Errico 2010]
- ATP + collapsing response mediator protein -> ADP + phosphorylated collapsing response mediator protein; Mus musculus [Cheung 2007]
- ATP + CPEB-associated factor Maskin protein -> ADP + CPEB-associated factor Maskin phosphoprotein (substrate of cyclinA/CDK2 and cyclin E/CDK2); Xenopus laevis [Errico 2010]
- ATP + CREB-binding protein -> ADP + phosphorylated CREB-binding protein; Homo sapiens [Moore 2007]
- ATP + cyclin dependent kinase 2 -> ADP + phosphorylated cyclin dependent kinase 2 (cyclin activating kinase CAK phosphorylates Thr160 of cdk2, a prerequisite for cell cycle control); eukaryota [Adams Joseph 2003]
- ATP + cyclin H protein -> ADP + cyclin H phosphoprotein (CDK8); Homo sapiens [Rovnak 2012]
- ATP + Dab1 protein -> ADP + Dab1 phosphoprotein (Cdk5-p35 or Cdk5-p39); Homo sapiens [Hisanaga 2010]
- ATP + dephosphin -> ADP + phosphorylated dephosphin; Homo sapiens [Kesavapany 2004]
- ATP + diacylglycerol kinase epsilon protein -> ADP + diacylglycerol kinase epsilon phosphoprotein (substrate of cyclin B/CDK1 and cyclinA/CDK2); Xenopus laevis [Errico 2010]
- ATP + diphthamide biosynthesis protein 2 isoform a protein -> ADP + diphthamide biosynthesis protein 2 isoform a phosphoprotein (substrate of cyclin B/CDK1 and cyclinA/CDK2); Xenopus laevis [Errico 2010]
- ATP + distal-less homeobox 1 isoform 1 protein -> ADP + distal-less homeobox 1 isoform 1 phosphoprotein (substrate of cyclin B/CDK1 and cyclinA/CDK2); Xenopus laevis [Errico 2010]
- ATP + DNA polymerase alpha -> ADP + phosphorylated DNA polymerase alpha; Homo sapiens [Enders 2006]
- ATP + DNA polymerase sigma -> ADP + phosphorylated DNA polymerase sigma; Homo sapiens [Enders 2006]
- ATP + dynamin I -> ADP + phosphorylated dynamin; Mus musculus [Sen 2008]
- ATP + E2F1 protein -> ADP + E2F1 phosphoprotein (CDK8); Homo sapiens [Rovnak 2012]
- ATP + early mitotic inhibitor 1 protein -> ADP + early mitotic inhibitor 1 phosphoprotein; Homo sapiens [Moshe 2011]
- ATP + ephexin 1 -> ADP + phosphorylated ephexin 1; Mus musculus [Cheung 2007]
- ATP + ErbB2 -> ADP + phosphorylated ErbB2 (phosphorylation at Thr871); Mus musculus, Homo sapiens [Kesavapany 2004]
- ATP + ErbB3 -> ADP + phosphorylated ErbB3 (phosphorylation at Ser1120); Mus musculus, Homo sapiens [Kesavapany 2004]
- ATP + Erp1/emi2 protein -> ADP + Erp1/emi2 phosphoprotein (substrate of cyclinA/CDK2 and cyclin E/CDK2); Xenopus laevis [Errico 2010]
- ATP + establishment of cohesion-1 homologue 2 protein -> ADP + establishment of cohesion-1 homologue 2 phosphoprotein (substrate of cyclinA/CDK2 and cyclin E/CDK2); Xenopus laevis [Errico 2010]
- ATP + estrogen receptor -> ADP + phosphorylated estrogen receptor (Cdk2 phosphorylation at Ser104 and Ser106); Homo sapiens [Moore 2007]
- ATP + ETS variant gene-1 protein -> ADP + ETS variant gene-1 phosphoprotein (substrate of cyclin B/CDK1 and cyclinA/CDK2); Xenopus laevis [Errico 2010]
- ATP + eukaryotic elongation factor 2 phosphorylation on Ser595 by Cdk2. Substrate mutant S595A is poorly phosphorylated by cyclin A-CDK2; products: ADP + phosphorylated eukaryotic elongation factor 2; Homo sapiens [Hizli 2013]
- ATP + eukaryotic elongation factor 2 phosphorylation on Ser595 by Cdk2; products: ADP + phosphorylated eukaryotic elongation factor 2; Homo sapiens [Hizli 2013]
- ATP + ezrin -> ADP + phosphorylated ezrin (phosphorylation by cdk5 at Thr235 in the NH2-terminal region and consequent dissociation of Rho GDP dissociation inhibitor from an ezrin/Rho-GDI complex); Homo sapiens [Yang 2006]
- ATP + Fin1 -> ADP + phosphorylated Fin1; Saccharomyces cerevisiae [Loog 2005]
- ATP + Fizzy1 protein -> ADP + Fizzy1 phosphoprotein (substrate of cyclin E/CDK2, not of cyclinA/CDK2); Xenopus laevis [Errico 2010]
- ATP + Fkh2p -> ADP + phosphorylated Fkh2p (forkhead transcription factor Fkh2p, C-terminally phosphorylation of Fkh2p promotes interaction with the activator Ndd1p, which becomes also phosphorylated, activity with Fkh2p mutants, overview); Saccharomyces cerevisiae [Pic-Taylor 2004]
- ATP + glucocorticoid receptor -> ADP + dephosphorylated glucocorticoid receptor (CDK5 phosphorylates glucocorticoid receptor at multiple serines, including Ser203 and Ser211 of its N-terminal domain, and suppresses the transcriptional activity of this receptor on glucocorticoid-responsive promoters by attenuating attraction of transcriptional cofactors to DNA); Rattus norvegicus [Kino 2007]
- ATP + glucocorticoid receptor -> ADP + phosphorylated glucocorticoid receptor; Homo sapiens, Rattus norvegicus [Moore 2007]
- ATP + glycogenin protein -> ADP + glycogenin phosphoprotein (substrate of cyclin B/CDK1, not of cyclinA/CDK2); Xenopus laevis [Errico 2010]
- ATP + granulin isoform 1 precursor protein -> ADP + granulin isoform 1 precursor phosphoprotein (substrate of cyclinA/CDK2 and cyclin E/CDK2); Xenopus laevis [Errico 2010]
- ATP + heat shock transcription factor 1 protein -> ADP + heat shock transcription factor 1 phosphoprotein (substrate of cyclin B/CDK1 and cyclinA/CDK2); Xenopus laevis [Errico 2010]
- ATP + Hermes protein -> ADP + Hermes phosphoprotein (substrate of cyclin B/CDK1 and cyclinA/CDK2); Xenopus laevis [Errico 2010]
- ATP + HHASPRK -> ADP + HHAS(P)PRK; Homo sapiens [Bartova 2005]
- ATP + HHASPRK -> ADP + phosphorylated HHASPRK; Homo sapiens [De Vivo 2007]
- ATP + high-molecular-weight neurofilament -> ADP + phosphorylated high-molecular-weight neurofilament; Mus musculus [Ohshima 1995]
- ATP + histone 1 -> ADP + phosphorylated histone 1; Homo sapiens, Mus musculus [den Hollander 2006, Paoletti 2008]
- ATP + histone deacetylase 6 protein -> ADP + histone deacetylase 6 phosphoprotein (substrate of cyclin B/CDK1 and cyclinA/CDK2); Xenopus laevis [Errico 2010]
- ATP + histone H1 -> ADP + dephosphorylated hiostone H1; Xenopus laevis [Fesquet 1993]
- ATP + histone H1 -> ADP + phosphorylated histone H1; Plasmodium falciparum, Rattus norvegicus, Mus musculus, Homo sapiens, Marthasterias glacialis, Mus musculus ICR, Saccharomyces cerevisiae, Danio rerio, Nicotiana tabacum, Arabidopsis thaliana, Arabidopsis thaliana Col-0 [Ross-Macdonald 1994, Darios 2005, Shelton 2004, Harwell 2004, Brana 2005, Lu 2005, Wei 2005, Zhu 2005, Loog 2005, Gompel 2004, Choi 2007, Bayart 2006, Enders 2006, Yamasaki 2007, Kanungo 2007, Harashima 2007, Pareek 2006, Lee 2008, Meuer 2007, Saito 2007, Hsiao 2008, Sabo 2008, Marchetti 2007, Bartova 2008, BRENDA reference 695204]
- ATP + histone H1 -> ADP + phosphorylated histone H1; further papers [Gaamouche 2010]
- ATP + histone H1 -> ADP + phosphorylated histone H1 (CDK2); Homo sapiens [Yamasaki 2007]
- ATP + histone H1 -> ADP + phosphorylated histone H1 (commercial substrate); Chlorocebus aethiops [Habran 2005]
- ATP + histone H1 -> ADP + phosphorylated histone H1 (commercial substrate, Cdk5); Mus musculus [Li 2003b]
- ATP + histone H1 -> ADP + phosphorylated histone H1 (preferred substrate of cdk5 associated with p35); Mus musculus [Takahashi 2003]
- ATP + histone H1 -> ADP + phosphorylated histone H1 (substrate of CDK11p110); Homo sapiens [Sachs 2003]
- ATP + histone H1 -> ADP + phosphorylated histone H1 (substrate of CDKB); Ostreococcus tauri [Corellou 2005]
- ATP + histone H1 -> ADP + phosphorylated histone H1 (substrate of Cdk-A/cyclin D2 and of proliferating cell nuclear antigen/cyclin D2); Zea mays [Gutierrez 2005]
- ATP + histone H1 -> ADP + phosphorylated histone H1 (substrate of e.g. of cheimeric K-cyclin/cdk6 and K-cyclin-cyclin D2); Homo sapiens [Van Dross 2005]
- ATP + histone H1-derived peptide -> ADP + histone H1-derived peptide phosphate; Homo sapiens [Liu 2008]
- ATP + histone H3 protein -> ADP + histone H3 phosphoprotein (CDK8); Homo sapiens [Rovnak 2012]
- ATP + histone stem-loop binding protein -> ADP + histone stem-loop binding phosphoprotein (substrate of cyclinA/CDK2 and cyclin E/CDK2); Xenopus laevis [Errico 2010]
- ATP + human cytomegalovirus tegument protein pp65 -> ADP + phosphorylated human cytomegalovirus tegument protein pp65; Homo sapiens [Sanchez 2007]
- ATP + huntingtin -> ADP + phosphorylated huntingtin; Mus musculus, Homo sapiens [Paoletti 2008]
- ATP + huntingtin -> ADP + phosphorylated huntingtin (huntingtin is phosphorylated by Cdk5 at Ser1181 and Ser1201); Mus musculus, Rattus norvegicus [Anne 2007]
- ATP + Kunitz type serine protease inhibitor 2 protein -> ADP + Kunitz type serine protease inhibitor 2 phosphoprotein (substrate of cyclin B/CDK1 and cyclinA/CDK2); Xenopus laevis [Errico 2010]
- ATP + lamina-associated protein 2-beta isoform protein -> ADP + lamina-associated protein 2-beta isoform phosphoprotein (substrate of cyclinA/CDK2, not of cyclin E/CDK2); Xenopus laevis [Errico 2010]
- ATP + LOC222229 protein -> ADP + LOC222229 phosphoprotein (substrate of cyclin B/CDK1 and cyclinA/CDK2); Xenopus laevis [Errico 2010]
- ATP + low density lipoprotein receptor adaptor protein 1 protein -> ADP + low density lipoprotein receptor adaptor protein 1 phosphoprotein (substrate of cyclin B/CDK1 and cyclinA/CDK2); Xenopus laevis [Errico 2010]

References:
[Hunter 1995] Hunter, T. Protein kinases and phosphatases: the yin and yang of protein phosphorylation and signaling (1995), Cell, 80, 225-236.
[Kemp 1994] Kemp, B.E.; Parker, M.W.; Hu, S.; Tiganis, T.; House, C. Substrate and pseudosubstrate interactions with protein kinases: determinants of specificity (1994), Trends Biochem. Sci., 19, 440-444.
[Adams Joseph 2003] Adams Joseph, A. Activation loop phosphorylation and catalysis in protein kinases: is there functional evidence for the autoinhibitor model? (2003), Biochemistry, 42, 601-607.
[Adams 2001] Adams, J.A. Kinetic and catalytic mechanisms of protein kinases (2001), Chem. Rev., 101, 2271-2290.
[Fesquet 1993] Fesquet, D.; Labbe, J.C.; Derancourt, J.; Capony, J.P.; Galas, S.; Girard, F.; Lorca, T.; Shuttleworth, J.; Doree, M.; Cavadore, J.C. The MO15 gene encodes the catalytic subunit of a protein kinase that activates cdc2 and other cyclin-dependent kinases (CDKs) through phosphorylation of Thr161 and its homologues (1993), EMBO J., 12, 3111-3121.
[Ohshima 1995] Ohshima, T.; Nagle, J.W.; Pant, H.C.; Joshi, J.B.; Kozak, C.A.; Brady, R.O.; Kulkarni, A.B. Molecular cloning and chromosomal mapping of the mouse cyclin-dependent kinase 5 gene (1995), Genomics, 28, 585-588.
[Ross-Macdonald 1994] Ross-Macdonald, P.B.; Graeser, R.; Kappes, B.; Franklin, R.; Williamson, D.H. Isolation and expression of a gene specifying a cdc2-like protein kinase from the human malaria parasite Plasmodium falciparum (1994), Eur. J. Biochem., 220, 693-701.
[Takahashi 2003] Takahashi, S.; Saito, T.; Hisanaga, S.; Pant, H.C.; Kulkarni, A.B. Tau phosphorylation by cyclin-dependent kinase 5/p39 during brain development reduces its affinity for microtubules (2003), J. Biol. Chem., 278, 10506-10515.
[Hamdane 2003] Hamdane, M.; Sambo, A.V.; Delobel, P.; Begard, S.; Violleau, A.; Delacourte, A.; Bertrand, P.; Benavides, J.; Buee, L. Mitotic-like tau phosphorylation by p25-Cdk5 kinase complex (2003), J. Biol. Chem., 278, 34026-34034.
[Darios 2005] Darios, F.; Muriel, M.P.; Khondiker, M.E.; Brice, A.; Ruberg, M. Neurotoxic calcium transfer from endoplasmic reticulum to mitochondria is regulated by cyclin-dependent kinase 5-dependent phosphorylation of tau (2005), J. Neurosci., 25, 4159-4168.
[Shelton 2004] Shelton, S.B.; Krishnamurthy, P.; Johnson, G.V. Effects of cyclin-dependent kinase-5 activity on apoptosis and tau phosphorylation in immortalized mouse brain cortical cells (2004), J. Neurosci. Res., 76, 110-120.
[Lambourne 2005] Lambourne, S.L.; Sellers, L.A.; Bush, T.G.; Choudhury, S.K.; Emson, P.C.; Suh, Y.H.; Wilkinson, L.S. Increased tau phosphorylation on mitogen-activated protein kinase consensus sites and cognitive decline in transgenic models for Alzheimer's disease and FTDP-17: evidence for distinct molecular processes underlying tau abnormalities (2005), Mol. Cell. Biol., 25, 278-293.
[Sachs 2003] Sachs, N.A.; Vaillancourt, R.R. Cyclin-dependent kinase 11p110 activity in the absence of CK2 (2003), Biochim. Biophys. Acta, 1624, 98-108.
[Kesavapany 2004] Kesavapany, S.; Li, B.S.; Amin, N.; Zheng, Y.L.; Grant, P.; Pant, H.C. Neuronal cyclin-dependent kinase 5: role in nervous system function and its specific inhibition by the Cdk5 inhibitory peptide (2004), Biochim. Biophys. Acta, 1697, 143-153.
[Zong 2005] Zong, H.; Li, Z.; Liu, L.; Hong, Y.; Yun, X.; Jiang, J.; Chi, Y.; Wang, H.; Shen, X.; Hu, Y.; Niu, Z.; Gu, J. Cyclin-dependent kinase 11(p58) interacts with HBO1 and enhances its histone acetyltransferase activity (2005), FEBS Lett., 579, 3579-3588.
[D'Angiolella 2003] D'Angiolella, V.; Mari, C.; Nocera, D.; Rametti, L.; Grieco, D. The spindle checkpoint requires cyclin-dependent kinase activity (2003), Genes Dev., 17, 2520-2525.
[Li 2003b] Li, B.S.; Ma, W.; Jaffe, H.; Zheng, Y.; Takahashi, S.; Zhang, L.; Kulkarni, A.B.; Pant, H.C. Cyclin-dependent kinase-5 is involved in neuregulin-dependent activation of phosphatidylinositol 3-kinase and Akt activity mediating neuronal survival (2003), J. Biol. Chem., 278, 35702-35709.
[Harwell 2004] Harwell, R.M.; Mull, B.B.; Porter, D.C.; Keyomarsi, K. Activation of cyclin-dependent kinase 2 by full length and low molecular weight forms of cyclin E in breast cancer cells (2004), J. Biol. Chem., 279, 12695-12705.
[Habran 2005] Habran, L.; Bontems, S.; Di Valentin, E.; Sadzot-Delvaux, C.; Piette, J. Varicella-Zoster Virus IE63 Protein Phosphorylation by Roscovitine-sensitive Cyclin-dependent Kinases Modulates Its Cellular Localization and Activity (2005), J. Biol. Chem., 280, 29135-29143.
[Woodard 2003] Woodard, C.L.; Li, Z.; Kathcart, A.K.; Terrell, J.; Gerena, L.; Lopez-Sanchez, M.; Kyle, D.E.; Bhattacharjee, A.K.; Nichols, D.A.; Ellis, W.; Prigge, S.T.; Geyer, J.A.; Waters, N.C. Oxindole-based compounds are selective inhibitors of Plasmodium falciparum cyclin dependent protein kinases (2003), J. Med. Chem., 46, 3877-3882.
[Brana 2005] Brana, M.F.; Cacho, M.; Garcia, M.L.; Mayoral, E.P.; Lopez, B.; de Pascual-Teresa, B.; Ramos, A.; Acero, N.; Llinares, F.; Munoz-Mingarro, D.; Lozach, O.; Meijer, L. Pyrazolo[3,4-c]pyridazines as novel and selective inhibitors of cyclin-dependent kinases (2005), J. Med. Chem., 48, 6843-6854.
[Lu 2005] Lu, H.; Chang, D.J.; Baratte, B.; Meijer, L.; Schulze-Gahmen, U. Crystal structure of a human cyclin-dependent kinase 6 complex with a flavonol inhibitor, fisetin (2005), J. Med. Chem., 48, 737-743.
[Van Dross 2005] Van Dross, R.; Yao, S.; Asad, S.; Westlake, G.; Mays, D.J.; Barquero, L.; Duell, S.; Pietenpol, J.A.; Browning, P.J. Constitutively active K-cyclin/cdk6 kinase in Kaposi sarcoma-associated herpesvirus-infected cells (2005), J. Natl. Cancer Inst., 97, 656-666.
[Wei 2005] Wei, F.Y.; Tomizawa, K.; Ohshima, T.; Asada, A.; Saito, T.; Nguyen, C.; Bibb, J.A.; Ishiguro, K.; Kulkarni, A.B.; Pant, H.C.; Mikoshiba, K.; Matsui, H.; Hisanaga, S. Control of cyclin-dependent kinase 5 (Cdk5) activity by glutamatergic regulation of p35 stability (2005), J. Neurochem., 93, 502-512.
[Zhu 2005] Zhu, Y.S.; Saito, T.; Asada, A.; Maekawa, S.; Hisanaga, S. Activation of latent cyclin-dependent kinase 5 (Cdk5)-p35 complexes by membrane dissociation (2005), J. Neurochem., 94, 1535-1545.
[Pic-Taylor 2004] Pic-Taylor, A.; Darieva, Z.; Morgan, B.A.; Sharrocks, A.D. Regulation of cell cycle-specific gene expression through cyclin-dependent kinase-mediated phosphorylation of the forkhead transcription factor Fkh2p (2004), Mol. Cell. Biol., 24, 10036-10046.
[Loog 2005] Loog, M.; Morgan, D.O. Cyclin specificity in the phosphorylation of cyclin-dependent kinase substrates (2005), Nature, 434, 104-108.
[Hisanaga 2003] Hisanaga, S.; Saito, T. The regulation of cyclin-dependent kinase 5 activity through the metabolism of p35 or p39 Cdk5 activator (2003), Neurosignals, 12, 221-229.
[Gompel 2004] Gompel, M.; Soulie, C.; Ceballos-Picot, I.; Meijer, L. Expression and activity of cyclin-dependent kinases and glycogen synthase kinase-3 during NT2 neuronal differentiation (2004), Neurosignals, 13, 134-143.
[Gutierrez 2005] Gutierrez, R.; Quiroz-Figueroa, F.; Vazquez-Ramos, J.M. Maize cyclin D2 expression, associated kinase activity, and effect of phytohormones during germination (2005), Plant Cell Physiol., 46, 166-173.
[Vanstraelen 2004] Vanstraelen, M.; Torres Acosta, J.A.; De Veylder, L.; Inze, D.; Geelen, D. A plant-specific subclass of C-terminal kinesins contains a conserved a-type cyclin-dependent kinase site implicated in folding and dimerization (2004), Plant Physiol., 135, 1417-1429.
[Corellou 2005] Corellou, F.; Camasses, A.; Ligat, L.; Peaucellier, G.; Bouget, F.Y. Atypical regulation of a green lineage-specific B-type cyclin-dependent kinase (2005), Plant Physiol., 138, 1627-1636.
[Bartova 2005] Bartova, I.; Otyepka, M.; Kriz, Z.; Koca, J. The mechanism of inhibition of the cyclin-dependent kinase-2 as revealed by the molecular dynamics study on the complex CDK2 with the peptide substrate HHASPRK (2005), Protein Sci., 14, 445-451.
[Choi 2007] Choi, J.S.; Shin, S.; Jin, Y.H.; Yim, H.; Koo, K.T.; Chun, K.H.; Oh, Y.T.; Lee, W.H.; Lee, S.K. Cyclin-dependent protein kinase 2 activity is required for mitochondrial translocation of Bax and disruption of mitochondrial transmembrane potential during etoposide-induced apoptosis (2007), Apoptosis, 12, 1229-1241.
[Yang 2006] Yang, H.S.; Hinds, P.W. Phosphorylation of ezrin by cyclin-dependent kinase 5 induces the release of Rho GDP dissociation inhibitor to inhibit Rac1 activity in senescent cells (2006), Cancer Res., 66, 2708-2715.
[den Hollander 2006] den Hollander, P.; Kumar, R. Dynein light chain 1 contributes to cell cycle progression by increasing cyclin-dependent kinase 2 activity in estrogen-stimulated cells (2006), Cancer Res., 66, 5941-5949.
[Bayart 2006] Bayart, E.; Dutertre, S.; Jaulin, C.; Guo, R.B.; Xi, X.G.; Amor-Gueret, M. The Bloom syndrome helicase is a substrate of the mitotic Cdc2 kinase (2006), Cell Cycle, 5, 1681-1686.
[Wohlbold 2006] Wohlbold, L.; Larochelle, S.; Liao, J.C.; Livshits, G.; Singer, J.; Shokat, K.M.; Fisher, R.P. The cyclin-dependent kinase (CDK) family member PNQALRE/CCRK supports cell proliferation but has no intrinsic CDK-activating kinase (CAK) activity (2006), Cell Cycle, 5, 546-554.
[Enders 2006] Enders, G.H.; Maude, S.L. Traffic safety for the cell: influence of cyclin-dependent kinase activity on genomic stability (2006), Gene, 371, 1-6.
[Ikui 2007] Ikui, A.E.; Archambault, V.; Drapkin, B.J.; Campbell, V.; Cross, F.R. Cyclin and cyclin-dependent kinase substrate requirements for preventing rereplication reveal the need for concomitant activation and inhibition (2007), Genetics, 175, 1011-1022.
[Chen 2006] Chen, Y.; Jirage, D.; Caridha, D.; Kathcart, A.K.; Cortes, E.A.; Dennull, R.A.; Geyer, J.A.; Prigge, S.T.; Waters, N.C. Identification of an effector protein and gain-of-function mutants that activate Pfmrk, a malarial cyclin-dependent protein kinase (2006), Mol. Biochem. Parasitol., 149, 48-57.
[Yamasaki 2007] Yamasaki, F.; Zhang, D.; Bartholomeusz, C.; Sudo, T.; Hortobagyi, G.N.; Kurisu, K.; Ueno, N.T. Sensitivity of breast cancer cells to erlotinib depends on cyclin-dependent kinase 2 activity (2007), Mol. Cancer Ther., 6, 2168-2177.
[Kino 2007] Kino, T.; Ichijo, T.; Amin, N.D.; Kesavapany, S.; Wang, Y.; Kim, N.; Rao, S.; Player, A.; Zheng, Y.L.; Garabedian, M.J.; Kawasaki, E.; Pant, H.C.; Chrousos, G.P. Cyclin-dependent kinase 5 differentially regulates the transcriptional activity of the glucocorticoid receptor through phosphorylation: clinical implications for the nervous system response to glucocorticoids and stress (2007), Mol. Endocrinol., 21, 1552-1568.
[Kanungo 2007] Kanungo, J.; Li, B.S.; Goswami, M.; Zheng, Y.L.; Ramchandran, R.; Pant, H.C. Cloning and characterization of zebrafish (Danio rerio) cyclin-dependent kinase 5 (2007), Neurosci. Lett., 412, 233-238.
[Harashima 2007] Harashima, H.; Shinmyo, A.; Sekine, M. Phosphorylation of threonine 161 in plant cyclin-dependent kinase A is required for cell division by activation of its associated kinase (2007), Plant J., 52, 435-448.
[Pareek 2006] Pareek, T.K.; Keller, J.; Kesavapany, S.; Pant, H.C.; Iadarola, M.J.; Brady, R.O.; Kulkarni, A.B. Cyclin-dependent kinase 5 activity regulates pain signaling (2006), Proc. Natl. Acad. Sci. USA, 103, 791-796.
[Shu 2007] Shu, F.; Lv, S.; Qin, Y.; Ma, X.; Wang, X.; Peng, X.; Luo, Y.; Xu, B.E.; Sun, X.; Wu, J. Functional characterization of human PFTK1 as a cyclin-dependent kinase (2007), Proc. Natl. Acad. Sci. USA, 104, 9248-9253.
[Moore 2007] Moore, N.L.; Narayanan, R.; Weigel, N.L. Cyclin dependent kinase 2 and the regulation of human progesterone receptor activity (2007), Steroids, 72, 202-209.
[Liu 2008] Liu, M.; Choi, S.; Cuny, G.D.; Ding, K.; Dobson, B.C.; Glicksman, M.A.; Auerbach, K.; Stein, R.L. Kinetic studies of Cdk5/p25 kinase: phosphorylation of tau and complex inhibition by two prototype inhibitors (2008), Biochemistry, 47, 8367-8377.
[Lee 2008] Lee, J.; Choi, H.; Kim, K.H.; Jeong, S.; Park, J.W.; Baek, C.S.; Lee, S.H. Synthesis and biological evaluation of 3,5-diaminoindazoles as cyclin-dependent kinase inhibitors (2008), Bioorg. Med. Chem. Lett., 18, 2292-2295.
[Cheung 2007] Cheung, Z.H.; Ip, N.Y. The roles of cyclin-dependent kinase 5 in dendrite and synapse development (2007), Biotechnol. J., 2, 949-957.
[Meuer 2007] Meuer, K.; Suppanz, I.E.; Lingor, P.; Planchamp, V.; Goericke, B.; Fichtner, L.; Braus, G.H.; Dietz, G.P.; Jakobs, S.; Baehr, M.; Weishaupt, J.H. Cyclin-dependent kinase 5 is an upstream regulator of mitochondrial fission during neuronal apoptosis (2007), Cell Death Differ., 14, 651-661.
[De Vivo 2007] De Vivo, M.; Cavalli, A.; Carloni, P.; Recanatini, M. Computational study of the phosphoryl transfer catalyzed by a cyclin-dependent kinase (2007), Chemistry, 13, 8437-8444.
[Sen 2008] Sen, A.; Thom, M.; Nikolic, M.; Sisodiya, S.M. The potential role of cyclin-dependent kinase 5 in focal cortical dysplasia (2008), Dev. Neurosci., 30, 96-104.
[Saito 2007] Saito, T.; Konno, T.; Hosokawa, T.; Asada, A.; Ishiguro, K.; Hisanaga, S. p25/cyclin-dependent kinase 5 promotes the progression of cell death in nucleus of endoplasmic reticulum-stressed neurons (2007), J. Neurochem., 102, 133-140.
[Anne 2007] Anne, S.L.; Saudou, F.; Humbert, S. Phosphorylation of huntingtin by cyclin-dependent kinase 5 is induced by DNA damage and regulates wild-type and mutant huntingtin toxicity in neurons (2007), J. Neurosci., 27, 7318-7328.
[Paoletti 2008] Paoletti, P.; Vila, I.; Rife, M.; Lizcano, J.M.; Alberch, J.; Gines, S. Dopaminergic and glutamatergic signaling crosstalk in Huntingtons disease neurodegeneration: the role of p25/cyclin-dependent kinase 5 (2008), J. Neurosci., 28, 10090-10101.
[Cheung 2008] Cheung, Z.H.; Gong, K.; Ip, N.Y. Cyclin-dependent kinase 5 supports neuronal survival through phosphorylation of Bcl-2 (2008), J. Neurosci., 28, 4872-4877.
[Hsiao 2008] Hsiao, Y.H.; Chen, P.S.; Yeh, S.H.; Lin, C.H.; Gean, P.W. N-acetylcysteine prevents beta-amyloid toxicity by a stimulatory effect on p35/cyclin-dependent kinase 5 activity in cultured cortical neurons (2008), J. Neurosci. Res., 86, 2685-2695.
[Sanchez 2007] Sanchez, V.; Mahr, J.A.; Orazio, N.I.; Spector, D.H. Nuclear export of the human cytomegalovirus tegument protein pp65 requires cyclin-dependent kinase activity and the Crm1 exporter (2007), J. Virol., 81, 11730-11736.
[Sabo 2008] Sabo, A.; Lusic, M.; Cereseto, A.; Giacca, M. Acetylation of conserved lysines in the catalytic core of cyclin-dependent kinase 9 inhibits kinase activity and regulates transcription (2008), Mol. Cell. Biol., 28, 2201-2212.
[Huang 2007] Huang, D.; Friesen, H.; Andrews, B. Pho85, a multifunctional cyclin-dependent protein kinase in budding yeast (2007), Mol. Microbiol., 66, 303-314.
[Marchetti 2007] Marchetti, F.; Sayle, K.L.; Bentley, J.; Clegg, W.; Curtin, N.J.; Endicott, J.A.; Golding, B.T.; Griffin, R.J.; Haggerty, K.; Harrington, R.W.; Mesguiche, V.; Newell, D.R.; Noble, M.E.; Parsons, R.J.; Pratt, D.J.; Wang, L.Z.; Hardcastle, I.R. Structure-based design of 2-arylamino-4-cyclohexylmethoxy-5-nitroso-6-aminopyrimidine inhibitors of cyclin-dependent kinase 2 (2007), Org. Biomol. Chem., 5, 1577-1585.
[Bartova 2008] Bartova, I.; Koca, J.; Otyepka, M. Functional flexibility of human cyclin-dependent kinase-2 and its evolutionary conservation (2008), Protein Sci., 17, 22-33.
[BRENDA reference 695204] BRENDA reference 695204 
[Chen 2009] Chen, R.; Wierda, W.G.; Chubb, S.; Hawtin, R.E.; Fox, J.A.; Keating, M.J.; Gandhi, V.; Plunkett, W. Mechanism of action of SNS-032, a novel cyclin-dependent kinase inhibitor, in chronic lymphocytic leukemia (2009), Blood, 113, 4637-4645.
[Errico 2010] Errico, A.; Deshmukh, K.; Tanaka, Y.; Pozniakovsky, A.; Hunt, T. Identification of substrates for cyclin dependent kinases (2010), Adv. Enzyme Regul., 50, 375-399.
[Moshe 2011] Moshe, Y.; Bar-On, O.; Ganoth, D.; Hershko, A. Regulation of the action of early mitotic inhibitor 1 on the anaphase-promoting complex/cyclosome by cyclin-dependent kinases (2011), J. Biol. Chem., 286, 16647-16657.
[Cuomo 2011] Cuomo, M.E.; Platt, G.M.; Pearl, L.H.; Mittnacht, S. Cyclin-cyclin-dependent kinase regulatory response is linked to substrate recognition (2011), J. Biol. Chem., 286, 9713-9725.
[Hisanaga 2010] Hisanaga, S.; Endo, R. Regulation and role of cyclin-dependent kinase activity in neuronal survival and death (2010), J. Neurochem., 115, 1309-1321.
[Rovnak 2012] Rovnak, J.; Brewster, C.D.; Quackenbush, S.L. Retroviral cyclin enhances cyclin-dependent kinase-8 activity (2012), J. Virol., 86, 5742-5751.
[Menoyo 2013] Menoyo, S.; Ricco, N.; Bru, S.; Hernandez-Ortega, S.; Escote, X.; Aldea, M.; Clotet, J. Phosphate-activated cyclin-dependent kinase stabilizes G1 cyclin to trigger cell cycle entry (2013), Mol. Cell. Biol., 33, 1273-1284.
[Hizli 2013] Hizli, A.A.; Chi, Y.; Swanger, J.; Carter, J.H.; Liao, Y.; Welcker, M.; Ryazanov, A.G.; Clurman, B.E. Phosphorylation of eukaryotic elongation factor 2 (eEF2) by cyclin A-cyclin-dependent kinase 2 regulates its inhibition by eEF2 kinase (2013), Mol. Cell. Biol., 33, 596-604.
[Gaamouche 2010] Gaamouche, T.; Manes, C.L.; Kwiatkowska, D.; Berckmans, B.; Koumproglou, R.; Maes, S.; Beeckman, T.; Vernoux, T.; Doonan, J.H.; Traas, J.; Inze, D.; De Veylder, L. Cyclin-dependent kinase activity maintains the shoot apical meristem cells in an undifferentiated state (2010), Plant J., 64, 26-37.
[Huysman 2015] Huysman, M.J.; Tanaka, A.; Bowler, C.; Vyverman, W.; De Veylder, L. Functional characterization of the diatom cyclin-dependent kinase A2 as a mitotic regulator reveals plant-like properties in a non-green lineage (2015), BMC Plant Biol., 15, 86.
[Zheng 2013] Zheng, F.; Quiocho, F.A. New structural insights into phosphorylation-free mechanism for full cyclin-dependent kinase (CDK)-cyclin activity and substrate recognition (2013), J. Biol. Chem., 288, 30682-30692.